Biosynthetic pathway of poly(3-hydroxybutyrate) production within the bacterial cytoplasm
Advantages of Additive Manufacturing for Biomedical Applications of Polyhydroxyalkanoates. Alberto Giubilini, et al. Bioengineering (Basel). 2021 Feb;8(2):29. PMC7926534, Figure 5

Biosynthetic pathway of poly(3-hydroxybutyrate) production within the bacterial cytoplasm. PHB is synthesized by the successive action of three enzymes: β-ketoacyl-CoA thiolase (phbA), acetoacetyl-CoA dehydrogenase (phbB), and PHB polymerase (phbC) in a three-step pathway.

Text mining of the figure suggests these Homo sapiens genes: PTPN5
